Escherichia coli K-12 MG1655: transport reactions (part 3 of 6)

Source: EcoCyc

Reactions (part 3 of 6):
- D-mannopyranose 6-phosphate [out] + phosphate [in] <=> phosphate [out] + D-mannopyranose 6-phosphate [in] (TRANS-RXN0-502; location: inner membrane (sensu Gram-negative Bacteria))
   enzyme: mannose-6-phosphate:phosphate antiporter, encoded by uhpT (b3666); evidence: experimental, PMID 5330662
- H+ [out] + Zn2+ [in] => H+ [in] + Zn2+ [out] (TRANS-RXN0-200; location: inner membrane (sensu Gram-negative Bacteria))
   enzyme: Zn2+/Fe2+/Cd2+ exporter, encoded by fieF (b3915); Km Zn2+ 310 µM; evidence: experimental, PMID 15549269
   enzyme: Zn2+:H+ antiporter, encoded by zitB (b0752); evidence: computational, experimental, PMID 9075641, 11443104
- H+ [out] + putrescine [out] <=> H+ [in] + putrescine [in] (TRANS-RXN-69; location: inner membrane (sensu Gram-negative Bacteria))
   enzyme: putrescine:H+ symporter PlaP, encoded by plaP (b2014); Km putrescine 155 µM; evidence: experimental, PMID 21266585
   enzyme: putrescine:H+ symporter PuuP, encoded by puuP (b1296); Km putrescine 3.7 µM; evidence: experimental, PMID 15590624
   enzyme: putrescine:H+ symporter, encoded by potE (b0692); Km putrescine 1.8 µM; evidence: experimental, PMID 9045651
- L-arabinose [in] + H+ [out] <=> H+ [in] + L-arabinose [out] (TRANS-RXN-40; location: inner membrane (sensu Gram-negative Bacteria))
   enzyme: L-arabinose exporter, encoded by ydeA (b1528); evidence: computational, experimental, PMID 10094697, 9529885
- novobiocin [membrane] + H+ [membrane] => novobiocin [out] + H+ [in] (TRANS-RXN-353; location: extracellular space to cytosol)
   enzyme: novobiocin efflux pump, encoded by mdtA (b2074) + mdtB (b2075) + mdtC (b2076) + tolC (b3035); evidence: experimental, PMID 11566977, 12107133. Note: By analogy with the tripartite AcrAB-TolC multidrug efflux pump, MdtABC-TolC mediated drug efflux is predicted to be dependent on the proton motive force and export substrates from the periplasm and/or the periplasmic inner membrane surface according to the following reaction: drug + H+(periplasmic space) → drug(extracellular) + H+(cytoplasm)
- K+ [in] + 2 H+ [out] <=> K+ [out] + 2 H+ [in] (TRANS-RXN-336; location: inner membrane (sensu Gram-negative Bacteria))
   enzyme: K+:H+ antiporter, encoded by mdtM (b4337); inhibited by carbonylcyanide m-chlorophenylhydrazone; evidence: experimental, PMID 23701827. Note: MdtM catalysed potassium:proton antiport is electrogenic with > 1 H+ exchanged per K+ [PMID 23701827]
- L-isoleucine [in] + H+ [out] <=> L-isoleucine [out] + H+ [in] (TRANS-RXN-281; location: inner membrane (sensu Gram-negative Bacteria))
   enzyme: L-isoleucine:H+ antiport, encoded by yjeH (b4141); evidence: computational, experimental, PMID 26319875
- a peptide antibiotic [out] + H+ [out] <=> a peptide antibiotic [in] + H+ [in] (TRANS-RXN-205A; location: inner membrane (sensu Gram-negative Bacteria))
   enzyme: peptide antibiotic transporter, encoded by sbmA (b0377); inhibited by 2,4-dinitrophenol; Km a peptide antibiotic 6.95 µM; evidence: experimental, PMID 7768835, 24078610
- Na+ [out] + L-isoleucine [out] <=> Na+ [in] + L-isoleucine [in] (TRANS-RXN-126; location: inner membrane (sensu Gram-negative Bacteria))
   enzyme: branched chain amino acid transporter BrnQ, encoded by brnQ (b0401); evidence: experimental, PMID 4590465, 361686, 4945181. Note: The reaction catalysed by BrnQ is shown as isoleucineNa+ symport but this has not been experimentally characterised. The LIVCS family of which BrnQ is a member catalyses the general reaction:    [L, I or V] (out) + [Na+ or H+] (out) --> [L, I or V] (in) + [Na+ or H+] (in)
- H+ [out] + 2'-deoxyuridine [out] => H+ [in] + 2'-deoxyuridine [in] (TRANS-RXN-108F; location: inner membrane (sensu Gram-negative Bacteria))
   enzyme: nucleoside:H+ symporter, encoded by nupC (b2393); evidence: curator inference
- a drug [in] + Na+ [out] <=> a drug [out] + Na+ [in] (RXN0-2561; location: inner membrane (sensu Gram-negative Bacteria))
   enzyme: multidrug efflux pump, encoded by mdtK (b1663); evidence: computational, PMID 9987140. Note: Bacterial MATE family transporters can use either the transmembrane H+ or Na+ electrochemical gradient to export drugs; MdtK is depicted here as an Na+:drug antiporter based on its homolgy to the well characterized Neisseria spp. NorM efflux pumps (see [PMID 12615854, 19100867]); Na+ antiport has not been experimentally confirmed in E. coli K-12.
- acetate [out] + H+ [out] <=> acetate [in] + H+ [in] (TRANS-RXN0-571; location: inner membrane (sensu Gram-negative Bacteria))
   enzyme: acetate:H+ symporter, encoded by satP (b0010); inhibited by benzoate (noncompetitive), formate (noncompetitive), propanoate (noncompetitive), butanoate (noncompetitive); Km acetate 1240 µM; evidence: experimental, PMID 23844911. Note: The stoichiometry of co-transport is not known.
- enterobactin [in] + H+ [out] <=> enterobactin [out] + H+ [in] (TRANS-RXN0-496; location: inner membrane (sensu Gram-negative Bacteria))
   enzyme: enterobactin exporter EntS, encoded by entS (b0591); evidence: experimental, PMID 12068807
- nitrate [out] + nitrite [in] => nitrate [in] + nitrite [out] (TRANS-RXN0-239; location: inner membrane (sensu Gram-negative Bacteria))
   enzyme: nitrate:nitrite antiporter, encoded by narK (b1223); evidence: experimental, PMID 15667293, 25959928
   enzyme: nitrate:nitrite antiporter, encoded by narU (b1469); evidence: experimental, PMID 11967075, 15667293. Note: The exact mechanism of NarU catalysed nitrate and nitrite transport is not known. NarU is depicted here as a nitrate:nitrite antiporter but it may be a symporter for nitrate import and nitrite export.
- H+ [out] + choline [out] <=> H+ [in] + choline [in] (TRANS-RXN-99; location: inner membrane (sensu Gram-negative Bacteria))
   enzyme: choline:H+ symporter, encoded by betT (b0314); evidence: computational, experimental, PMID 1956285
- H+ [out] + D-alanine [out] <=> H+ [in] + D-alanine [in] (TRANS-RXN-62A; location: inner membrane (sensu Gram-negative Bacteria))
   enzyme: D-alanine:proton symporter, encoded by cycA (b4208); evidence: experimental, PMID 4574696, 4583203
- guanidinium [in] + 2 H+ [out] <=> guanidinium [out] + 2 H+ [in] (TRANS-RXN-369; location: inner membrane (sensu Gram-negative Bacteria))
   enzyme: guanidinium:H+ antiporter, encoded by gdx (b4148); inhibited by tetraphenylphosphonium (competitive); evidence: experimental, PMID 29507227
- nalidixic acid [in] + H+ [out] <=> nalidixic acid [out] + H+ [in] (TRANS-RXN-350; location: inner membrane (sensu Gram-negative Bacteria))
   enzyme: nalidixate:H+ antiport, encoded by mdtI (b1599) + mdtJ (b1600); evidence: experimental, PMID 11566977. Note: Bacterial SMR proteins are classified as proton-dependent efflux systems; the energetics of MdtJI mediated drug efflux have not been investigated.
- phosphate [in] + D-glucopyranose 6-phosphate [out] <=> D-glucopyranose 6-phosphate [in] + phosphate [out] (TRANS-RXN-33; location: inner membrane (sensu Gram-negative Bacteria))
   enzyme: glucose-6-phosphate:phosphate antiporter, encoded by uhpT (b3666); evidence: computational, experimental, PMID 8438231, 3522583
- calcium hydrogenphosphate [out] + H+ [out] <=> calcium hydrogenphosphate [in] + H+ [in] (TRANS-RXN-278; location: inner membrane (sensu Gram-negative Bacteria))
   enzyme: metal phosphate:H+ symporter PitB, encoded by pitB (b2987); evidence: experimental, PMID 8110778
   enzyme: metal phosphate:H+ symporter PitA, encoded by pitA (b3493); evidence: experimental, PMID 8110778
- H+ [out] + L-idonate [out] <=> L-idonate [in] + H+ [in] (EC 3.6.3; TRANS-RXN-181A; location: inner membrane (sensu Gram-negative Bacteria))
   enzyme: L-idonate transporter, encoded by idnT (b4265); evidence: experimental, PMID 9658018
- 2 Na+ [out] + L-glutamate [out] <=> 2 Na+ [in] + L-glutamate [in] (TRANS-RXN-122; location: inner membrane (sensu Gram-negative Bacteria))
   enzyme: transport of glutamate, encoded by gltS (b3653); Km L-glutamate 1.5 µM; evidence: experimental, PMID 2576660, 2017136
- H+ [out] + 2'-deoxyadenosine [out] => H+ [in] + 2'-deoxyadenosine [in] (TRANS-RXN-108C; location: inner membrane (sensu Gram-negative Bacteria))
   enzyme: nucleoside:H+ symporter, encoded by nupC (b2393); evidence: experimental, PMID 4354132
   enzyme: nucleoside:H+ symporter, encoded by nupG (b2964); evidence: experimental, PMID 15513740
- L-galactose [out] + H+ [out] <=> L-galactose [in] + H+ [in] (RXN0-7222; location: inner membrane (sensu Gram-negative Bacteria))
   enzyme: L-galactose:H+ symporter, encoded by fucP (b2801); evidence: experimental, PMID 2829831. Note: L-galactose does not act to induce the fuc regulon of WT E. coli K-12 and cannot serve as the sole carbon source in the absence of induction by L-fucose.
- guanosine [in] + H+ [out] <=> guanosine [out] + H+ [in] (RXN0-22; location: inner membrane (sensu Gram-negative Bacteria))
   enzyme: guanosine:H+ antiporter, encoded by nepI (b3662); evidence: experimental, PMID 16040204
- pseudouridine [out] + H+ [out] => pseudouridine [in] + H+ [in] (TRANS-RXN0-538; location: inner membrane (sensu Gram-negative Bacteria))
   enzyme: putative pseudouridine transporter, encoded by psuT (b2164); evidence: computational, PMID 10082980, 16381841. Note: The energetics of pseudouridine uptake depicted here (H+) symport is hypothetical
- 3-hydroxy-trans-cinnamate [out] + H+ [out] <=> 3-hydroxy-trans-cinnamate [in] + H+ [in] (TRANS-RXN0-457; location: inner membrane (sensu Gram-negative Bacteria))
   enzyme: transport of 3-hydroxy-trans-cinnamate, encoded by mhpT (b0353); evidence: author statement, computational, PMID 11729263, 9098055
- 4-hydroxybenzoate [in] + H+ [out] <=> 4-hydroxybenzoate [out] + H+ [in] (TRANS-RXN0-233; location: inner membrane (sensu Gram-negative Bacteria))
   enzyme: 4-hydroxybenzoate:H+ antiport, encoded by aaeB (b3240) + aaeA (b3241); evidence: computational, experimental, PMID 15489430, 10939244
- Na+ [out] + melibiose [out] <=> Na+ [in] + melibiose [in] (TRANS-RXN-94A; location: inner membrane (sensu Gram-negative Bacteria))
   enzyme: melibiose:H+/Na+/Li+ symporter, encoded by melB (b4120); evidence: experimental, PMID 45782, 3311166
- H+ [out] + 4-aminobutanoate [out] <=> H+ [in] + 4-aminobutanoate [in] (TRANS-RXN-57; location: inner membrane (sensu Gram-negative Bacteria))
   enzyme: 4-aminobutanoate:H+ symporter, encoded by gabP (b2663); activated by ammonium sulfate; inhibited by 5-aminopentanoate, 2,4-dinitrophenol, L-aspartate; Km 4-aminobutanoate 11.8 µM; evidence: computational, experimental, PMID 8297211, 10931886
- deoxycholate [in] + H+ [membrane] => deoxycholate [out] + H+ [in] (TRANS-RXN-365; location: extracellular space to cytosol)
   enzyme: deoxycholate efflux pump, encoded by emrB (b2686) + emrA (b2685) + tolC (b3035); evidence: experimental, PMID 9098046. Note: EmrAB-TolC mediated efflux is predicted to be dependent on the proton motive force; substrates are exported according to the following reaction: substrate(cytosol) + H+(periplasm) → substrate (extracellular) + H+(cytosol)
   enzyme: deoxycholate efflux pump, encoded by emrY (b2367) + emrK (b2368) + tolC (b3035); evidence: computational, experimental, PMID 10923791, 12501312. Note: EmrKY-TolC mediated efflux is predicted to be dependent on the proton motive force; substrates are exported according to the following reaction: substrate(cytosol) + H+(periplasm) → substrate (extracellular) + H+(cytosol)
- tetraphenylphosphonium [in] + Na+ [out] <=> tetraphenylphosphonium [out] + Na+ [in] (TRANS-RXN-348; location: inner membrane (sensu Gram-negative Bacteria))
   enzyme: tetraphenylphosphonium:Na+ antiport, encoded by mdtK (b1663); evidence: experimental, PMID 9661020, 11566977
- succinate [in] + 3 H+ [in] <=> succinate [out] + 3 H+ [out] (TRANS-RXN-300; location: inner membrane (sensu Gram-negative Bacteria))
   enzyme: succinate:H+ symporter, encoded by dcuC (b0621); evidence: experimental, PMID 10368146
- H+ [out] + L-asparagine [out] <=> H+ [in] + L-asparagine [in] (TRANS-RXN-262; location: inner membrane (sensu Gram-negative Bacteria))
   enzyme: L-asparagine transporter, encoded by ansP (b1453); evidence: computational, PMID 7894705
- an aminoglycoside [membrane] + H+ [membrane] => an aminoglycoside [out] + H+ [in] (TRANS-RXN-1552; location: extracellular space to cytosol)
   enzyme: multidrug efflux pump AcrAD-TolC, encoded by acrA (b0463) + acrD (b2470) + tolC (b3035); evidence: experimental, PMID 15743938, 10692383
- 2 H+ [out] + succinate [out] <=> 2 H+ [in] + succinate [in] (TRANS-RXN-121; location: inner membrane (sensu Gram-negative Bacteria))
   enzyme: transport of succinate, encoded by dctA (b3528); Km succinate 23.7 µM; evidence: experimental, PMID 359555
   enzyme: succinate:H+ symporter, encoded by satP (b0010); Km succinate 1180 µM; evidence: experimental, PMID 23844911. Note: As depicted here the transport reaction is electroneutral, but the stoichiometry of cotransport is not known
   enzyme: succinate transporter, encoded by dauA (b1206); evidence: experimental, PMID 23278959
- H+ [out] + lactulose [out] <=> H+ [in] + lactulose [in] (RXN0-7215; location: inner membrane (sensu Gram-negative Bacteria))
   enzyme: lactulose:H+ symporter, encoded by lacY (b0343); Km lactulose 2300 µM; evidence: experimental, PMID 22106930, 97169, 336372, 34929170
- L-cysteine [in] => L-cysteine [out] (RXN0-1924; location: inner membrane (sensu Gram-negative Bacteria))
   enzyme: export of L-cysteine, encoded by eamB (b2578); evidence: experimental, PMID 12562784
   enzyme: cysteine exporter, encoded by eamA (b1533); evidence: experimental, PMID 10844694
- glycine betaine [in] + H+ [out] <=> glycine betaine [out] + H+ [in] (TRANS-RXN0-532; location: inner membrane (sensu Gram-negative Bacteria))
   enzyme: glycine betaine:H+ antiporter, encoded by emrE (b0543); evidence: experimental, PMID 22942246. Note: The stoichiometry of transport (shown here as 1:1 betaine:H+ antiport) is not known
- adenine [out] + H+ [out] <=> adenine [in] + H+ [in] (TRANS-RXN0-447; location: inner membrane (sensu Gram-negative Bacteria))
   enzyme: transport of adenine, encoded by adeP (b3714); inhibited by N6-benzoyladenine (competitive), hypoxanthine (competitive), 2,6-diaminopurine (competitive); Km adenine 0.2 µM; evidence: experimental, PMID 413544, 8165228, 24214977
- H+ [membrane] + Ag+ [in] => H+ [in] + Ag+ [out] (TRANS-RXN-90; location: extracellular space to cytosol)
   enzyme: export of Ag+, encoded by cusA (b0575) + cusF (b0573) + cusB (b0574) + cusC (b0572); evidence: experimental, PMID 11283292, 11739772, 18419149
- ADP-α-D-glucose [out] + H+ [out] <=> ADP-α-D-glucose [in] + H+ [in] (TRANS-RXN-476; location: inner membrane (sensu Gram-negative Bacteria))
   enzyme: nucleoside:H+ symporter, encoded by nupC (b2393); evidence: experimental, PMID 30341391
   enzyme: ADP-glucose:H+ symporter, encoded by nupG (b2964); evidence: experimental, PMID 30341391
- thymine [out] + H+ [out] <=> thymine [in] + H+ [in] (TRANS-RXN-362; location: inner membrane (sensu Gram-negative Bacteria))
   enzyme: thymine:H+ symporter, encoded by rutG (b1006); Km thymine 0.33 µM; evidence: experimental, PMID 29437264
- ethidium [in] + 2 H+ [out] <=> ethidium [out] + 2 H+ [in] (TRANS-RXN-344; location: inner membrane (sensu Gram-negative Bacteria))
   enzyme: ethidium:2H+ antiport, encoded by emrE (b0543); inhibited by nigericin, carbonylcyanide m-chlorophenylhydrazone; evidence: experimental, PMID 1936950. Note: EmrE may also mediate efflux with a 1:1 substrate:proton stoichiometry [PMID 29114048].
- H+ [out] + glycine betaine [out] <=> H+ [in] + glycine betaine [in] (TRANS-RXN-29A; location: inner membrane (sensu Gram-negative Bacteria))
   enzyme: glycine betaine:H+ symporter, encoded by proP (b4111); Km glycine betaine 50 µM; evidence: experimental, PMID 3049595, 10446288
- L-homoserine lactone [in] + H+ [out] <=> L-homoserine lactone [out] + H+ [in] (TRANS-RXN-242A; location: inner membrane (sensu Gram-negative Bacteria))
   enzyme: L-homoserine lactone:H+ antiport, encoded by rhtB (b3824); evidence: experimental, PMID 10386596, 12111147, 12879215. Note: The mechanism of L-homoserine lactone export has not been characterized. It is shown here as L-homoserine lactone:proton antiport based on energetic and bioinformatic considerations
- H+ [out] + indole [out] <=> H+ [in] + indole [in] (TRANS-RXN-142; location: inner membrane (sensu Gram-negative Bacteria))
   enzyme: tryptophan:H+ symporter, encoded by mtr (b3161); evidence: experimental, PMID 1917834, 22426114
- H+ [out] + cytosine [out] => H+ [in] + cytosine [in] (TRANS-RXN-116; location: inner membrane (sensu Gram-negative Bacteria))
   enzyme: cytosine transporter, encoded by codB (b0336); evidence: computational, experimental, PMID 1640834, 10082980
- succinate [in] + fumarate [out] <=> fumarate [in] + succinate [out] (TRANS-RXN-106; location: inner membrane (sensu Gram-negative Bacteria))
   enzyme: succinate:fumarate antiporter, encoded by dcuC (b0621); evidence: experimental, PMID 8955408, 10368146
   enzyme: fumarate:succinate antiporter, encoded by dcuB (b4123); evidence: experimental, PMID 7961398, 8955408
   enzyme: succinate:fumarate antiport, encoded by dcuA (b4138); Km succinate 844 µM; evidence: experimental, PMID 7961398, 8955408
- H+ [out] + Fe2+ [in] <=> H+ [in] + Fe2+ [out] (RXN0-6; location: inner membrane (sensu Gram-negative Bacteria))
   enzyme: Zn2+/Fe2+/Cd2+ exporter, encoded by fieF (b3915); evidence: experimental, PMID 15549269
- ferric (2,3-dihydroxybenzoylserine)3 [out] + H+ [membrane] => ferric (2,3-dihydroxybenzoylserine)3 [membrane] + H+ [in] (RXN0-1721; location: extracellular space to cytosol)
   enzyme: ferric dihyroxybenzoylserine outer membrane transporter, encoded by tonB (b1252) + exbB (b3006) + exbD (b3005) + fiu (b0805); evidence: experimental, PMID 2139424, 31712312
- (S)-2-hydroxybutanoate [out] + H+ [out] <=> (S)-2-hydroxybutanoate [in] + H+ [in] (TRANS-RXN0-622; location: inner membrane (sensu Gram-negative Bacteria))
   enzyme: (S)-2-hydroxybutanoate transporter, encoded by glcA (b2975), lldP (b3603); evidence: curator inference. Note: Biolog data indicates that (S)-2-hydroxybutyrate can serve as sole carbon and energy source. The identity of the transporter is unknown, but given that the LldD inner membrane-associated L-lactate dehydrogenase is known to oxidize (S)-2-hydroxybutyrate to 2-oxobutyrate, transport via LldP/GlcA seems likely.
- methyl-β-D-galactoside [out] + Na+ [out] <=> methyl-β-D-galactoside [in] + Na+ [in] (TRANS-RXN0-520; location: inner membrane (sensu Gram-negative Bacteria))
   enzyme: methyl-α-D-galactpyranoside transport, encoded by melB (b4120); evidence: experimental, PMID 3311166
- H+ [out] + L-leucine [in] <=> H+ [in] + L-leucine [out] (TRANS-RXN0-270; location: inner membrane (sensu Gram-negative Bacteria))
   enzyme: L-leucine:H+ antiport, encoded by yjeH (b4141); evidence: computational, experimental, PMID 26319875
   enzyme: leucine exporter, encoded by leuE (b1798); evidence: experimental, PMID 16098526
- H+ [out] + D-gluconate [out] <=> H+ [in] + D-gluconate [in] (TRANS-RXN0-209; location: inner membrane (sensu Gram-negative Bacteria))
   enzyme: D-gluconate transprter, encoded by gntP (b4321); evidence: experimental, PMID 8550444
   enzyme: gluconate transporter, encoded by idnT (b4265); Km D-gluconate 60 µM; evidence: computational, experimental, PMID 9119199
   enzyme: high-affinity gluconate transporter, encoded by gntT (b3415); evidence: experimental, PMID 9045817
   enzyme: D-gluconate transporter, encoded by gntU (b4476); evidence: experimental, PMID 8655507
- H+ [out] + L-tyrosine [out] <=> H+ [in] + L-tyrosine [in] (TRANS-RXN-77; location: inner membrane (sensu Gram-negative Bacteria))
   enzyme: L-tyrosine:H+ symporter, encoded by aroP (b0112); Km L-tyrosine 0.57 µM; evidence: experimental, PMID 9150230, 4919744
   enzyme: tyrosine:H+ symporter, encoded by tyrP (b1907); evidence: computational, PMID 1860819
- H+ [out] + a drug [in] <=> H+ [in] + a drug [out] (TRANS-RXN-44; location: inner membrane (sensu Gram-negative Bacteria))
   enzyme: multidrug efflux pump, encoded by emrD (b3673); evidence: computational, PMID 8987357
   enzyme: multidrug efflux transporter MdfA, encoded by mdfA (b0842); inhibited by carbonylcyanide m-chlorophenylhydrazone; evidence: computational, experimental, PMID 9079913, 8987357, 12578981. Note: Transport of chloramphenicol is inhibited by the ionophore valinomycin and to a lesser extent by nigericin [PMID 12578981] Purified MdfA, reconstituted in liposomes transports 50 pmol chloramiphenicol/mg/min [PMID 30275448]
   enzyme: multidrug efflux pump, encoded by bcr (b2182); evidence: computational, PMID 8440470
   enzyme: multidrug efflux transporter MdtM, encoded by mdtM (b4337); inhibited by carbonylcyanide m-chlorophenylhydrazone; evidence: computational, experimental, PMID 10926494, 11566977, 22426385
- enterobactin [membrane] + H+ [membrane] => enterobactin [out] + H+ [in] (TRANS-RXN-357; location: extracellular space to cytosol)
   enzyme: enterobactin efflux pump, encoded by acrB (b0462) + acrA (b0463) + tolC (b3035); evidence: experimental, PMID 25259870. Note: AcrAB-TolC exports its substrates from the periplasm and/or the periplasm/inner membrane interface according to the following reaction:  substrate + H+(periplasmic space) → substrate(extracellular) + H+(cytoplasm)
- bicozamycin [in] + H+ [out] <=> bicozamycin [out] + H+ [in] (TRANS-RXN-340; location: inner membrane (sensu Gram-negative Bacteria))
   enzyme: bicozamycin:H+ antiporter, encoded by bcr (b2182); evidence: experimental, PMID 8486276, 11566977
- H+ [out] + L-proline [out] <=> H+ [in] + L-proline [in] (TRANS-RXN-29; location: inner membrane (sensu Gram-negative Bacteria))
   enzyme: L-proline:H+ symporter, encoded by proP (b4111); inhibited by carbonylcyanide m-chlorophenylhydrazone, potassium cyanide, methylnicotinate, sarcosine, choline (competitive), L-alanine, choline; Km L-proline 119 µM; evidence: experimental, PMID 10026245, 10446288, 3049595
- H+ [out] + α-lactose [out] <=> H+ [in] + α-lactose [in] (TRANS-RXN-24; location: inner membrane (sensu Gram-negative Bacteria))
   enzyme: lactose:H+ symporter LacY, encoded by lacY (b0343); Km α-lactose 5300 µM; evidence: computational, experimental, PMID 7000781, 8202501, 9761772, 34929170
- Na+ [in] + 2 H+ [out] <=> Na+ [out] + 2 H+ [in] (TRANS-RXN-129; location: inner membrane (sensu Gram-negative Bacteria))
   enzyme: Na+:H+ antiporter, encoded by mdtM (b4337); inhibited by carbonylcyanide m-chlorophenylhydrazone; evidence: experimental, PMID 23701827. Note: MdtM catalysed sodium:proton antiport is electrogenic with > 1 H+ exchanged per Na+ [PMID 23701827]
   enzyme: Na+:H+ antiporter, encoded by nhaA (b0019); evidence: experimental, PMID 8383669, 1645730, 2839489
- H+ [out] + L-rhamnose [out] <=> H+ [in] + L-rhamnose [in] (TRANS-RXN-112; location: inner membrane (sensu Gram-negative Bacteria))
   enzyme: transport of rhamnose, encoded by rhaT (b3907); evidence: computational, experimental, PMID 10102023, 8262918
- H+ [out] + β-alanine [out] <=> H+ [in] + β-alanine [in] (RXN0-5201; location: inner membrane (sensu Gram-negative Bacteria))
   enzyme: β-alanine:proton symporter, encoded by cycA (b4208); inhibited by carbonylcyanide m-chlorophenylhydrazone; evidence: experimental, PMID 15221223
- Na+ [out] + L-threonine [out] => Na+ [in] + L-threonine [in] (RXN-22449; location: inner membrane (sensu Gram-negative Bacteria))
   enzyme: serine/threonine:Na+ symporter, encoded by sstT (b3089); evidence: experimental, PMID 12097162
- deoxycholate [in] + H+ [out] <=> deoxycholate [out] + H+ [in] (TRANS-RXN0-589; location: inner membrane (sensu Gram-negative Bacteria))
   enzyme: deoxycholate:H+ antiporter, encoded by mdtG (b1053); evidence: experimental, PMID 11566977
   enzyme: deoxycholate:H+ antiporter, encoded by mdtM (b4337); inhibited by carbonylcyanide m-chlorophenylhydrazone; evidence: experimental, PMID 24684269
- (R)-lactate [out] + H+ [out] => (R)-lactate [in] + H+ [in] (TRANS-RXN0-515; location: inner membrane (sensu Gram-negative Bacteria))
   enzyme: (R)-lactate transporter, encoded by glcA (b2975)
   enzyme: (R)-lactate transporter, encoded by lldP (b3603); evidence: experimental, PMID 11785976
- an amino acid [in] => an amino acid [out] (TRANS-RXN0-265; location: inner membrane (sensu Gram-negative Bacteria))
   enzyme: amino acid exporter, encoded by yddG (b1473); evidence: experimental, PMID 27281193, 17784858
- succinate [in] + citrate [out] <=> citrate [in] + succinate [out] (TRANS-RXN0-201; location: inner membrane (sensu Gram-negative Bacteria))
   enzyme: citrate:succinate antiporter, encoded by citT (b0612); evidence: computational, experimental, PMID 9696764
- H+ [out] + L-serine [out] <=> H+ [in] + L-serine [in] (TRANS-RXN-71; location: inner membrane (sensu Gram-negative Bacteria))
   enzyme: L-serine:H+ symporter SdaC, encoded by sdaC (b2796); evidence: computational, experimental, PMID 8026499
   enzyme: threonine/serine:H+ symporter ThrP, encoded by thrP (b3795); Km L-serine 89.4 µM; evidence: experimental, PMID 37025642
   enzyme: L-serine:H+ symporter, encoded by tdcC (b3116); evidence: computational, experimental, PMID 2115866, 3053659
- fosmidomycin [in] + H+ [out] <=> fosmidomycin [out] + H+ [in] (TRANS-RXN-41; location: inner membrane (sensu Gram-negative Bacteria))
   enzyme: fosmidomycin efflux pump, encoded by fsr (b0479); evidence: computational, experimental, PMID 8917080
- 3,6-diamino-10-methylacridinium [membrane] + H+ [membrane] => 3,6-diamino-10-methylacridinium [out] + H+ [in] (TRANS-RXN-354; location: extracellular space to cytosol)
   enzyme: multidrug efflux pump AcrEF-TolC, encoded by acrF (b3266) + acrE (b3265) + tolC (b3035); evidence: experimental, PMID 10518736. Note: AcrEF-TolC is predicted to export its substrates from the periplasm and/or the periplasm/inner membrane interface according to the following reaction:  substrate + H+(periplasmic space) → substrate(extracellular) + H+(cytoplasm)
   enzyme: acriflavin efflux pump, encoded by acrB (b0462) + acrA (b0463) + tolC (b3035); inhibited by carbonylcyanide m-chlorophenylhydrazone; evidence: experimental, PMID 7651136, 11257026. Note: AcrAB-TolC exports its substrates from the periplasm and/or the periplasm/inner membrane interface according to the following reaction:  substrate + H+(periplasmic space) → substrate(extracellular) + H+(cytoplasm)  Kinetic behaviour of the complex has been investigated for various cephalosporins [PMID 19307562] and penicillins [PMID 20160052]. Nitrocefin: Km 5 μM; Vmax 0.0235 nmol/mg/s; Cephalothin: K0.5 91.2 μM; Vmax 1 nmol/mg/s; Hill coefficient 1.9 Cefamandole: K0.5 19.6 μM; Vmax 0.37 nmol/mg/s; Hill coefficient 3.2 Cephaloridine: K0.5 288 μM; Vmax 1.82 nmol/mg/s; Hill coefficient 1.75 *Dicloxacillin: K0.5 0.82 μM; Vmax 0.95 nmol/mg/s; Hill coefficient 4.2 *Cloxacillin: K0.5 0.96 μM; Vmax 0.89 nmol/mg/s; Hill coefficient 2.5 *Oxacillin: K0.5 1.01 μM; Vmax 0.99 nmol/mg/s; Hill coefficient 2.6 *Azlocillin: K0.5 1.08 μM; Vmax 0.39 nmol/mg/s; Hill coefficient 4.2 *Mezlocillin: K0.5 1.09 μM; Vmax 0.49 nmol/mg/s; Hill coefficient 4.5 *Piperacillin: K0.5 1.07 μM; Vmax 0.38 nmol/mg/s; Hill coefficient 3.9 *Penicillin V: K0.5 0.83 μM; Vmax 0.76 nmol/mg/s; Hill coefficient 4.7 *Ampicillin K:0.5 0.94 μM; Vmax 0.37 nmol/mg/s; Hill coefficient 2.2 * values are the average of three measurements given in [PMID 20160052]
